monacolin L acid (cpd32338) in ModelSEED biochemistry

formula C19H29O4, charge -1, mass 321.436; SMILES C[C@H]1C=C2C=C[C@H](C)[C@H](CC[C@@H](O)C[C@@H](O)CC(=O)[O-])[C@H]2CC1; InChIKey RPDSFBJYUHLDNI-MHMDBQTNSA-M

Synonyms: (3R,5R)-7-[(1S,2S,6R,8aR)-2,6-dimethyl-1,2,6,7,8,8a-hexahydronaphthalen-1-yl]-3,5-dihydroxyheptanoate; monacolin L acid(1-); monacolin L carboxylate

MetaCyc CPD-16905; ChEBI 79044

Formed in:
- 3alpha-hydroxy-3,5-dihydromonacolin L acid => H2O + monacolin L acid (rxn40814)
- O2 + Reduced flavin + dihydromonacolin L acid <=> 2 H2O + H+ + Flavin + monacolin L acid (rxn42993, EC 1.14.14.124)
- H2O + monacolin L lactone => H+ + monacolin L acid (rxn47167)
- O2 + dihydromonacolin L acid + reduced [NADPH--hemoprotein reductase] <=> 2 H2O + H+ + monacolin L acid + oxidized [NADPH--hemoprotein reductase] (rxn51538)
Consumed in:
- O2 + Reduced flavin + monacolin L acid <=> H2O + H+ + Flavin + monacolin J acid (rxn48310, EC 1.14.14.125)
- O2 + monacolin L acid + reduced [NADPH--hemoprotein reductase] <=> H2O + H+ + monacolin J acid + oxidized [NADPH--hemoprotein reductase] (rxn49894)